A biosynthetic gene cluster
Organism: Sorangium cellulosum (NCBI taxon 56)
Biosynthetic class: NRPS, Type I; PKS, Trans-AT type I
Locus: DQ065771.1. Evidence linking the locus to the compound: Knock-out studies
Annotation: completeness complete, quality questionable.

Genes, in cluster order
- AAY89055.1: hypothetical protein
- chiA (AAY89048.1): acyltransferase/oxidoreductase. role: activation / processing; domain order PKS_AT
- chiB (AAY89049.1): polyketide synthase. role: scaffold biosynthesis (shown by knock-out); domain order PKS_PP - PKS_KS(Hybrid-KS) - PKS_AT - PKS_KR - ACP - PKS_KS(Trans-AT-KS) - PP-binding - Trans-AT_docking - PKS_KR - cMT - PKS_PP - PKS_KS(Trans-AT-KS) - Trans-AT_docking - PKS_DH2 - PKS_KR - cMT - PKS_PP
- chiC (AAY89050.1): polyketide synthase. role: scaffold biosynthesis; domain order PKS_KS(Trans-AT-KS) - PKS_DHt - PKS_KR - PP-binding - PKS_PP - PKS_KS(Trans-AT-KS) - PKS_DH2 - ACP - ACP - PKS_KR - PKS_KS(Trans-AT-KS) - Trans-AT_docking - PKS_DH2 - PKS_KR - PKS_PP - PKS_KS(Trans-AT-KS) - PP-binding - Trans-AT_docking - PKS_KR - PP-binding - PKS_KS(Trans-AT-KS) - Trans-AT_docking - PKS_KR - cMT - PKS_PP - PKS_KS(Trans-AT-KS) - Trans-AT_docking
- chiD (AAY89051.1): hybrid nonribosomal peptide synthetase/polyketide synthase. role: scaffold biosynthesis; domain order Heterocyclization - Heterocyclization - AMP-binding - PP-binding - PCP - PKS_KS(Trans-AT-KS) - Trans-AT_docking - PKS_PP - PKS_KS(Trans-AT-KS) - Trans-AT_docking - PKS_KR - PKS_PP - PKS_KS(Trans-AT-KS)
- chiE (AAY89052.1): polyketide synthase. role: scaffold biosynthesis (shown by knock-out); domain order PKS_DH2 - ACP - PKS_KR - PKS_KS(Trans-AT-KS) - ACP - Trans-AT_docking - PKS_KR - cMT - PKS_PP - PKS_KS(Trans-AT-KS) - Trans-AT_docking - PKS_DH2 - PKS_KR - cMT - ACP
- chiF (AAY89053.1): polyketide synthase. role: scaffold biosynthesis; domain order PKS_KS(Trans-AT-KS) - Trans-AT_docking - PKS_KR - PKS_PP - PKS_KS(Trans-AT-KS) - PKS_DH2 - ACP - PKS_KR - PKS_KS(Trans-AT-KS) - PKS_PP - Trans-AT_docking - PKS_DH2 - PKS_KR - cMT - PKS_PP - PKS_KS(Trans-AT-KS) - Trans-AT_docking - PKS_PP - Thioesterase
- chiG (AAY89054.1): methyltransferase. role: tailoring; domain order oMT
- AAY89056.1: hypothetical protein

Assembly line
Module 1 on chiB (PKS modular): ketosynthase - acyltransferase - ketoreductase (stereochemistry B) - ACP
Module 2 on chiB (PKS trans at): ketosynthase - ketoreductase (stereochemistry B) - methyltransferase - ACP
Module 3 on chiB (PKS trans at): ketosynthase - ketoreductase (stereochemistry B) - methyltransferase - ACP
Module 4 on chiC (PKS trans at): ketosynthase - ketoreductase (stereochemistry B) - dehydratase - ACP
Module 5 on chiC (PKS trans at): ketosynthase - ketoreductase (stereochemistry B) - dehydratase - ACP
Module 6 on chiC (PKS trans at): ketosynthase - ketoreductase (stereochemistry B) - dehydratase - ACP
Module 7 on chiC (PKS trans at): ketosynthase - ketoreductase (stereochemistry B) - ACP
Module 8 on chiC (PKS trans at): ketosynthase - ketoreductase (stereochemistry B) - methyltransferase
Module 9 on chiD (NRPS type1): condensation (Heterocyclization) - adenylation selecting serine [Structure-based inference]
Module 10 on chiD (PKS trans at): ketosynthase - ketoreductase (stereochemistry B) - ACP
Module 11 on chiD, chiE (PKS trans at): ketosynthase - ketoreductase (stereochemistry B) - dehydratase - ACP
Module 12 on chiE (PKS trans at): ketosynthase - ketoreductase (stereochemistry B) - methyltransferase - ACP
Module 13 on chiE (PKS trans at): ketosynthase - ketoreductase (stereochemistry B) - dehydratase - methyltransferase - ACP
Module 14 on chiF (PKS trans at): ketosynthase - ketoreductase (stereochemistry B) - ACP
Module 15 on chiF (PKS trans at): ketosynthase - ketoreductase (stereochemistry B) - dehydratase - ACP
Module 16 on chiF (PKS trans at): ketosynthase - ketoreductase (stereochemistry A) - dehydratase - methyltransferase - ACP
Module 17 on chiF (PKS trans at): ketosynthase - ACP

References: PMID 16313990

This cluster makes chivosazol (MIBiG BGC0001069).

Compounds
- chivosazol: C49H71NO12, 865.4976 Da; SMILES CO[C@H]1[C@@H](OC2\C=C/C=C/C3=COC(=N3)C(C)C(CC(O)\C=C\C=C\C=C/C(C)C(OC(=O)\C=C/C=C/C=C\C(\C)=C\C2C)C(C)C(O)CC(C)O)OC)O[C@H](C)[C@@H](O)[C@@H]1OC; bioactivity: antifungal, cytotoxic; database ids npatlas:NPA015768